A pathway in Homo sapiens.

Interactions (the order is not curated; it follows the arrows of the diagram):
1. Fumarate -- Succinate
2. Fumarate -- Malate
3. Succinate -- Succinyl-CoA
4. Malate -- Oxaloacetate
5. Oxaloacetate -- Citrate
6. Citrate -- Aconitate
7. Aconitate -- isocitrate
8. isocitrate -- 2-oxo-glutarate
9. 2-oxo-glutarate -- Succinyl-CoA
10. 2-oxo-glutarate <=> Glutamate (also taking part, side not shown in the drawing: Pyruvate, Alanine; catalysed by GPT2)
11. Glutamate <=> 2-oxo-glutarate (also taking part, side not shown in the drawing: Oxaloacetate; catalysed by GLUD1)
12. Glutamate <=> NF-Glu (catalysed by FTCD; dashed line)
13. rs7487781 modifies AMDHD1
14. rs7487781 modifies HAL
15. 4I-5PROA <=> NF-Glu (catalysed by AMDHD1; dashed line)
16. 4I-5PROA <=> UCA (catalysed by UROC1; dashed line)
17. UCA <=> Histidine (catalysed by HAL; dashed line)

Genes and proteins (6): GLUD1, HAL, GPT2, FTCD, UROC1, AMDHD1

Metabolites: Aconitate (HMDB0000072), Oxaloacetate (HMDB0000223), isocitrate (HMDB0000193), Citrate (HMDB0000094), Histidine (HMDB0000177), Pyruvate (HMDB0000243), Alanine (HMDB0000161), Succinyl-CoA (HMDB0001022), Succinate (HMDB0000254), Fumarate (HMDB0000134), Glutamate (HMDB0000148), Malate (HMDB0000156), 2-oxo-glutarate (CHEBI:16810), UCA (CHEBI:30817), 4I-5PROA (CHEBI:27384), NF-Glu (CHEBI:18327)

Pathway name: Amino acid metabolism pathway excerpt: histidine catabolism extension
Organism: Homo sapiens. WikiPathways WP4661.
Classified as: histidine degradation pathway

This pathway was created based on findings from the bachelor thesis project by Kristin Koppelmaa which investigated vitamin D GWAS results. 
Thesis DOI: 10.6084/m9.figshare.8796710.v1.
This pathway shows an excerpt of the WikiPathways amino acid metabolism (WP3925) pathway containing the segment between the metabolites histidine and glutamate that was extended. The proteins added to the conversion were AMDHD1 and UROC1. Although the HAL and FTCD proteins were included in the amino acid metabolism pathway previously, the lead SNP rs7487782 which exists in both HAL and AMDHD1, was added to the pathway and linked to these two genes. This variant was mapped to these genes during the analysis of a dataset originating from PMID: 29343764.

Diagram labels: TCA cycle; glutamate metabolism
Notes on components:
- UROC1: Dimer with NAD+
- UCA: trans-urocanic acid
- 4I-5PROA: trans-urocanic acid
- NF-Glu: trans-urocanic acid
References:
- Jiang X et al. (2018) Genome-wide association study in 79,366 European-ancestry individuals informs the genetic architecture of 25-hydroxyvitamin D levels. Nat Commun. PMID 29343764